SUFU: pathway-derived functional interactions
Reactome functional interaction network. Organism: Homo sapiens.

- SUFU acts on [activation, same complex, same reaction, shared input] GLI3.
- SUFU inhibits (-) [inhibition, same complex, shared input] GLI1.
- SUFU inhibits (-) and is acted on by [activation, inhibition, same complex] SMO.
- SUFU inhibits (-) and is acted on by [activation, inhibition] ARRB2.
- SUFU is acted on by [activation] DYNC2H1, EVC, EVC2, FUZ, IFT122, IFT172, IFT52, IFT57, IFT88, INTU, KIF3A, KIF7, MKS1, OFD1, RPGRIP1L, STK36, TTC21B.
- SUFU is acted on by [catalysis, same complex, shared input] ITCH, NUMB.
- SUFU is acted on by [catalysis] ADRM1, BTRC, CSNK1A1, CUL1, GSK3B, PRKACA, PRKACB, PRKACG, PRKAR1A, PRKAR2A, PRKAR2B, PSMA1, PSMA2, PSMA3, PSMA4, PSMA5, PSMA6, PSMA7, PSMB1, PSMB2, PSMB3, PSMB4, PSMB5, PSMB6, PSMB7, PSMC1, PSMC2, PSMC3, PSMC4, PSMC5, PSMC6, PSMD1, PSMD11, PSMD12, PSMD13, PSMD14, PSMD2, PSMD3, PSMD6, PSMD7, PSMD8, PTCH1, RBX1, SEM1, SHH, SKP1.
- SUFU is acted on by [expression control] CTCF, PBX3.
- SUFU is functionally linked, without direction, to [same complex, shared input] GLI2, LGALS3, PIAS1, SAP18, SAP30, SIN3A, SIN3B.
- SUFU is functionally linked, without direction, to [same complex] HDAC1, HDAC2, RBBP4, RBBP7, ULK3.
- SUFU is functionally linked, without direction, to [shared input] RPS27A, UBA52, UBB, UBC.